vasopressin, 1-(1-mercaptocyclohexaneacetic acid)-2-(O- methyl-L-tyrosine)-8-L-arginine-
organism not stated, Comparative Toxicogenomics Database, MeSH C025043

Vasopressin, 1-(1-mercaptocyclohexaneacetic acid)-2-(O- methyl-L-tyrosine)-8-L-arginine- analog results in decreased activity of protein:
- OXT (PMID 2780415)

Vasopressin, 1-(1-mercaptocyclohexaneacetic acid)-2-(O- methyl-L-tyrosine)-8-L-arginine- results in decreased activity of protein:
- OXT (PMID 2767126)

Vasopressin, 1-(1-mercaptocyclohexaneacetic acid)-2-(O- methyl-L-tyrosine)-8-L-arginine- results in decreased susceptibility to protein:
- OXT (PMID 2767126)

Interactions in context:
- vasopressin, 1-(1-mercaptocyclohexaneacetic acid)-2-(O- methyl-L-tyrosine)-8-L-arginine- binds to and results in decreased activity of AVPR1A protein (PMID 8017639)

Effects on cell and tissue processes:
- vasopressin, 1-(1-mercaptocyclohexaneacetic acid)-2-(O- methyl-L-tyrosine)-8-L-arginine- inhibits the reaction [AVP protein results in increased regulation of blood pressure], in Cardiovascular System (PMID 3755295)
- vasopressin, 1-(1-mercaptocyclohexaneacetic acid)-2-(O- methyl-L-tyrosine)-8-L-arginine- inhibits the reaction [AVP protein results in decreased regulation of heart rate], in Heart (PMID 3755295)
- vasopressin, 1-(1-mercaptocyclohexaneacetic acid)-2-(O- methyl-L-tyrosine)-8-L-arginine- inhibits the reaction [AVP protein results in increased vasoconstriction], in Cardiovascular System (PMID 3755295)
